EC 4.3.1.3: histidine ammonia-lyase (BRENDA) (part 2 of 2)
Reaction: L-histidine = Urocanate + NH3

Ki:
- 0.001 mM for EDTA; Cavia porcellus [Mehler 1953]
- 0.015 mM for (2E)-3-(1H-indol-3-yl)prop-2-enoic acid (competitive inhibition); Pseudomonas putida [Katona 2006]
- 0.018 mM for (2E)-3-(3-methylfuran-2-yl)prop-2-enoic acid (competitive inhibition); Pseudomonas putida [Katona 2006]
- 0.023 mM for (2E)-3-(1-benzofuran-3-yl)prop-2-enoic acid (competitive inhibition); Pseudomonas putida [Katona 2006]
- 0.025 mM for 3-(1-benzofuran-2-yl)alanine (competitive inhibition); Pseudomonas putida [Katona 2006]
- 0.026 mM for (2E)-3-(1-methyl-1H-indol-3-yl)prop-2-enoic acid (competitive inhibition); Pseudomonas putida [Katona 2006]
- 0.031 mM for 1-Methyltryptophan (mixed inhibition); Pseudomonas putida [Katona 2006]
- 0.033 mM for (2E)-3-furan-2-ylprop-2-enoic acid (competitive inhibition); Pseudomonas putida [Katona 2006]
- 0.039 mM for (2E)-3-(1-benzothiophen-2-yl)prop-2-enoic acid (competitive inhibition); Pseudomonas putida [Katona 2006]
- 0.04 mM for (2E)-3-(3-methylthiophen-2-yl)prop-2-enoic acid (competitive inhibition); Pseudomonas putida [Katona 2006]
- 0.041 mM for (2E)-3-thiophen-2-ylprop-2-enoic acid (competitive inhibition); Pseudomonas putida [Katona 2006]
- 0.05 mM for tryptophan (mixed inhibition); Pseudomonas putida [Katona 2006]
- 0.053 mM for (2E)-3-(1-benzothiophen-3-yl)prop-2-enoic acid (competitive inhibition); Pseudomonas putida [Katona 2006]
- 0.056 mM for (2E)-3-(1-benzofuran-2-yl)prop-2-enoic acid (competitive inhibition); Pseudomonas putida [Katona 2006]
- 0.067 mM for 3-(1-benzofuran-3-yl)alanine (competitive inhibition); Pseudomonas putida [Katona 2006]
- 0.082 mM for 3-(1-benzothiophen-3-yl)alanine (competitive inhibition); Pseudomonas putida [Katona 2006]
- 0.083 mM for 3-(1-benzothiophen-2-yl)alanine (competitive inhibition); Pseudomonas putida [Katona 2006]
- 0.098 mM for 3-(3-methylthiophen-2-yl)alanine (competitive inhibition); Pseudomonas putida [Katona 2006]
- 0.101 mM for 3-thiophen-2-ylalanine (competitive inhibition); Pseudomonas putida [Katona 2006]
- 0.139 mM for 3-furan-2-ylalanine (competitive inhibition); Pseudomonas putida [Katona 2006]
- 1.72 mM for norhistidine (mixed inhibition); Pseudomonas putida [Katona 2006]

KM:
- the enzyme does not exhibit classical Michaelis-Menten kinetics; Chlamydomonas reinhardtii [Hellio 2004]
- 0.2 mM for L-histidine (pH 9, kidney enzyme); Oncorhynchus mykiss [Allen 1983a]
- 0.36 mM for L-histidine (pH 9.2 and pH 7.0, epidermal enzyme); Cavia porcellus [Allen 1983b]
- 0.45 mM for L-histidine (pH 9.0); Rattus norvegicus [Brand 1976]
- 0.55 mM for L-histidine (pH 9.2, liver enzyme); Cavia porcellus [Allen 1983b]
- 0.6 mM for L-histidine; Streptomyces griseus [Wu 1992]
- 0.88 mM for L-histidine; Streptomyces griseus [White 1993]
- 1 mM for L-histidine (pH 7.0, liver enzyme); Cavia porcellus [Allen 1983b]
- 1.2 mM for L-histidine; Rattus norvegicus [Okamura 1974]
- 1.25 mM for 4-fluoro-DL-histidine (in the presence of 0.1 mM CdCl2); Pseudomonas sp. [Klee 1975]
- 1.6 mM for L-histidine (pH 7); Pseudomonas putida [Hernandez 1994a]
- 10 mM for DL-histidine (in the presence of 1 mM EDTA); Pseudomonas sp. [Klee 1975]
- 100 mM for Urocanate (pH 10); Klebsiella pneumoniae subsp. pneumoniae [Fuchs 1985]
- 2.1 mM for L-histidine (pH 7.2); Rattus norvegicus [Brand 1976]
- 2.7 mM for DL-histidine (in the presence of 0.1 mM CdCl2); Pseudomonas sp. [Klee 1975]
- 20 mM for 2-fluorohistidine; Pseudomonas sp. [Klee 1975]
- 20 mM for L-histidine (enzyme in solution or microencapsulated); Pseudomonas fluorescens [Khanna 1990]
- 3 mM for Urocanate; Pseudomonas sp. [Klee 1975]
- 3.6 mM for L-histidine; Achromobacter liquidum [Shibatani 1975]
- 3.8 mM for L-histidine (25°C); Pseudomonas sp. [Rechler 1971]
- 3.9 mM for L-histidine (25°C, pH 9.3); Pseudomonas putida [Rother 2001]
- 5 mM for 4-fluorourocanate; Pseudomonas sp. [Klee 1975]
- 5.1 mM for L-histidine (pH 9); Pseudomonas putida [Hernandez 1994a]
- 5.3 mM for L-histidine (native enzyme, pH 9.0); Pseudomonas putida [Hernandez 1993]
- 5.8 mM for L-histidine (cloned enzyme, pH 9.0); Pseudomonas putida [Hernandez 1993]
- 6 mM for L-histidine (oxidized enzyme, in the absence of added metal); Pseudomonas sp. [Klee 1972]
- 6.3 mM for L-histidine (reduced enzyme in the presence of 0.01 M EDTA); Pseudomonas sp. [Klee 1972]
- 6.4 mM for 4-fluoro-DL-histidine (in the presence of 1 mM EDTA); Pseudomonas sp. [Klee 1975]
- 6.7 mM for L-histidine; Bacillus subtilis [Magasanik 1971]
- 8500 mM for NH3 (pH 10); Klebsiella pneumoniae subsp. pneumoniae [Fuchs 1985]

kcat:
- 255 s-1 for L-histidine; Pseudomonas putida [Hernandez 1993]
- 86 s-1 for L-histidine (25°C, pH 9.3); Pseudomonas putida [Rother 2001]

Specific activity:
- 0.3427 µmol/min/mg (native enzyme); Rattus norvegicus [Ortiz 2004]
- 1.2 µmol/min/mg (0.1 mM Ca2+, oxidized enzyme); Pseudomonas sp. [Klee 1972]
- 2.3 µmol/min/mg (0.1 mM Mn2+, oxidized enzyme); Pseudomonas sp. [Klee 1972]
- 2.8 µmol/min/mg (0.1 mM Fe2+, oxidized enzyme); Pseudomonas sp. [Klee 1972]
- 20.7 µmol/min/mg; Streptomyces griseus [White 1993]
- 3.2 µmol/min/mg; Pseudomonas sp. [Walters 1980]
- 3.4 µmol/min/mg (37°C, pH 9.0, 3.3 mM L-histidine); Rattus norvegicus [Hanson 1972]
- 4.3 µmol/min/mg (0.1 mM Zn2+, oxidized enzyme); Pseudomonas sp. [Klee 1972]
- 6.2 µmol/min/mg (0.1 mM Ca2+, reduced enzyme); Pseudomonas sp. [Klee 1972]
- 6.8 µmol/min/mg; Rattus norvegicus [Okamura 1974]
- 63 µmol/min/mg; Achromobacter liquidum [Shibatani 1975]
- 7 µmol/min/mg (0.1 mM Fe2+ or 0.1 mM Zn2+, reduced enzyme); Pseudomonas sp. [Klee 1972]
- 70.4 µmol/min/mg (cloned enzyme); Pseudomonas putida [Hernandez 1993]
- 9.1 µmol/min/mg (0.1 mM Mn2+, reduced enzyme); Pseudomonas sp. [Klee 1972]
- 9.94 µmol/min/mg; Rattus norvegicus [Brand 1976]

Expression:
- up-regulated (HAL2 is highly upregulated by T3); Xenopus tropicalis, Xenopus laevis [Luu 2013]
- up-regulated (SU11274 and ATM kinase inhibitor increase expression slightly); Homo sapiens [Yamaguchi 2017]
- up-regulated (brefeldin A induces expression strongly); Homo sapiens [Yamaguchi 2017]
- up-regulated (increased expression is observed in Hep-G2 cells treated with Vemurafenib); Homo sapiens [Yamaguchi 2017]
- up-regulated (the histidine ammonia-lyase-2 gene is strongly and specifically activated by thyroid hormone T3 in the proliferating adult stem cells. A putative T3 response element is detected by bioinformatics analysis in the HAL2 gene which mediates the induction of HAL2 gene by thyroid hormone T3 in the developing adult intestinal stem cells during metamorphosis); Xenopus tropicalis, Xenopus laevis [Luu 2017]

Localisation:
- cytosol; Rattus norvegicus [Sano 1997]

Source tissue:
- grown axenically at 18°C under continous illumination. Cells grown on ammonium as the sole nitrogen source contain no histidase activity, cells grown on histidine, on histidine and glycine, or on histidine and aspartate contain histidase and exhibited similar histidase activities. When the cells are grown on histidine and ammonium, or on histidine and succinate, or on histidine and glutamate, the production of histidase is slightly delayed and reaches a lower level than when cells were grown on histidine as the sole source of nitrogen. No histidase activity was detected when C. reinhardtii was grown in the presence of acetate; Chlamydomonas reinhardtii [Hellio 2004]
- when analyzed in whole animals, HAL1 is expressed only during embryogenesis but not metamorphosis; Xenopus laevis, Xenopus tropicalis [Luu 2013]
- when analyzed in whole animals, HAL2 is expressed during metamorphosis but not embryogenesis; Xenopus tropicalis, Xenopus laevis [Luu 2013]
- adrenal cortex; Rattus norvegicus [Sano 1997]
- embryo; Xenopus laevis, Xenopus tropicalis [Luu 2013]
- ependymal epithelium (brain); Rattus norvegicus [Sano 1997]
- epidermis; Homo sapiens [La Du 1971]
- epidermis (high expression level); Homo sapiens [Eckhart 2008]
- epidermis (isoenzyme); Cavia porcellus [Allen 1983b]
- epidermis (stratum corneum); Cavia porcellus [Allen 1983b]
- epidermis (stratum corneum, skin); Rattus norvegicus [Brand L.M.; Harper 1976]
- epidermis (stratum granulosum); Cavia porcellus, Rattus norvegicus [Allen 1983b, Sano 1997]
- ganglion (i.e. Auerbach's plexus); Rattus norvegicus [Sano 1997]
- ganglion (intramuscular plexus); Rattus norvegicus [Sano 1997]
- Hep-G2 cell; Homo sapiens [Yamaguchi 2017]
- hepatocyte (adjacent to portal triads); Rattus norvegicus [Sano 1997]
- intestine (highly expressed specifically in the adult progenitor/stem cells during intestinal metamorphosis); Xenopus tropicalis, Xenopus laevis [Luu 2013]
- intestine (proliferating adult stem cells of the intestine); Xenopus tropicalis, Xenopus laevis [Luu 2017]
- keratinocyte (epidermal); Homo sapiens [Eckhart 2008]
- kidney; Oncorhynchus mykiss, Rattus norvegicus [Allen 1983a, Sano 1997]
- liver; Homo sapiens, Rattus norvegicus, toad, Cavia porcellus, Oncorhynchus mykiss, Scombridae [Hanson 1972, Mehler 1953, Morris 1972, Okamura 1974, Brand 1976, Brand L.M.; Harper 1976, Allen 1983a, Sano 1997, Ascencio 2000, Ortiz 2004]
- liver (high expression level); Homo sapiens [Eckhart 2008]
- liver (isoenzyme); Cavia porcellus [Allen 1983b]
- lymphocyte; Homo sapiens [Welsh 2008]
- mucous gland (stomach); Rattus norvegicus [Sano 1997]
- muscle; Rattus norvegicus, Scombridae [Morris 1972, Allen 1983a]
- plasma; Homo sapiens, Rattus norvegicus [Hassall 1971, Morris 1972]
- seedling; Vicia faba [Kamel 1978]
- tadpole; Xenopus tropicalis, Xenopus laevis [Luu 2017]
- urine; Homo sapiens, Rattus norvegicus [Hassall 1971, Morris 1972]

Post-translational modification:
- a 3,5-dihydro-5-methylidene-4H-imidazol-4-one electrophilic moiety is post-translationally and autocatalytically generated in homotetrameric histidine ammonia-lyase containing the tripeptide Ala-Ser-Gly in a suitably positioned loop. Dehydration, rather than dehydrogenation by molecular oxygen, is the reaction that gives rise to the mature MIO ring system. Water molecules play a highly relevant role in the reaction mechanism. The backbone cyclization resulting from the nucleophilic attack of the Gly amide lone pair on the pi orbital of the Ala carbonyl precedes side-chain dehydration of the central serine; Pseudomonas putida [Sanchez-Murcia 2016]
- autocatalytic intrachain posttranslational cyclization; Homo sapiens [Donnelly 2001]
- the peptide at the active center of the enzyme is considered to be posttranslationally dehydrated to form an electrophilic 4-methylidene-imidazole-one group; Pseudomonas putida [Asano 2004]

Variants:
- A142D (3.4% of wild-type activity); Pseudomonas putida [Baedeker 2002]
- A142G (93% of wild-type activity); Pseudomonas putida [Baedeker 2002]
- C273A (20% of wild-type kcat); Pseudomonas putida [Rother 2001]
- C273A/D145A (no activity, crystal structure); Pseudomonas putida [Baedeker 2002]
- C273A/E414A (no activity); Pseudomonas putida [Rother 2001]
- C273A/E414Q (0.06% of wild-type kcat); Pseudomonas putida [Rother 2001]
- C273A/F329A (0.04% of wild-type activity, crystal structure); Pseudomonas putida [Baedeker 2002]
- C273A/F329A (0.2% of wild-type kcat); Pseudomonas putida [Rother 2001]
- C273A/F329G (no activity, crystal structure); Pseudomonas putida [Baedeker 2002]
- C273A/H83L (no activity); Pseudomonas putida [Rother 2001]
- C273A/N195A (0.02% of wild-type kcat); Pseudomonas putida [Rother 2001]
- C273A/Q277A (0.2% of wild-type kcat); Pseudomonas putida [Rother 2001]
- C273A/R283I (0.9% of wild-type kcat); Pseudomonas putida [Rother 2001]
- C273A/R283K (0.01% of wild-type kcat); Pseudomonas putida [Rother 2001]
- C273A/Y280F (0.4% of wild-type kcat); Pseudomonas putida [Rother 2001]
- C273A/Y53F (no activity); Pseudomonas putida [Rother 2001]
- Cys273A; Pseudomonas putida [Schwede 1999b]
- Cys273A (mutant yields rectangular crystals); Pseudomonas putida [Schwede 1999a]
- D145A (no activity); Pseudomonas putida [Baedeker 2002]
- F329A (0.04% of wild-type activity); Pseudomonas putida [Baedeker 2002]
- F329G (no activity); Pseudomonas putida [Baedeker 2002]
- G141A (1.1% of wild-type activity); Pseudomonas putida [Baedeker 2002]
- G144A (37% of wild-type activity); Pseudomonas putida [Baedeker 2002]
- Y280F (0.9% of wild-type activity); Pseudomonas putida [Baedeker 2002]

Subunits:
- x * 71800, SDS-PAGE; Rattus norvegicus [Ortiz 2004]
- homotetramer; Pseudomonas putida [Sanchez-Murcia 2016]
- tetramer; Bacillus subtilis, Pseudomonas sp., Pseudomonas putida [Hanson 1972, Hernandez 1993, Asano 2004]
- tetramer (4 * 38100, SDS-PAGE); Chlamydomonas reinhardtii [Hellio 2004]
- tetramer (4 * 53000, calculation from sequence of amino acid); Streptomyces griseus [Wu 1992]
- tetramer (4 * 53559, calculation from sequence of amino acid); Pseudomonas putida [Schwede 1999a]
- tetramer (4 * 53700, calculation from sequence of amino acid); Pseudomonas putida [Hernandez 1993]
- tetramer (4 * 54000, sedimentation in the presence of 6 M guanidine hypochloride and mercaptoethanol); Comamonas testosteroni [Hanson 1972]
- tetramer (4 * 55000, SDS-PAGE); Pseudomonas sp. [Klee 1971]
- tetramer (4 * 55000, denaturing PAGE); Streptomyces griseus [Wu 1992]
- tetramer (4 * 55675, calculation from sequence of amino acid); Bacillus subtilis [Oda 1988]
- tetramer (homotetramer with D2-symmetry, model building); Pseudomonas putida [Schwede 1999b]

Molecular weight:
- 152400 Da (gel filtration); Chlamydomonas reinhardtii [Hellio 2004]
- 189000 Da (sucrose density gradient centrifugation); Pseudomonas fluorescens [Hanson 1972]
- 190000 Da (sedimentation equilibrium); Rattus norvegicus [Okamura 1974]
- 200000 Da; Comamonas testosteroni [Shibatani 1975]
- 200000 Da (gel filtration); Achromobacter liquidum [Shibatani 1975]
- 200000 Da (sedimentation equilibrium); Comamonas testosteroni [Hanson 1972]
- 203000 Da (disc gel electrophoresis); Rattus norvegicus [Brand 1976]
- 204000 Da (sucrose density gradient centrifugation); toad [Hanson 1972]
- 210000 Da; Pseudomonas sp., Pseudomonas aeruginosa [Hanson 1972, Rechler 1971]
- 210000 Da (sedimentation equilibrium); Pseudomonas sp. [Rechler 1971]
- 210000 Da (sucrose density gradient centrifugation); Pseudomonas aeruginosa [Hanson 1972]
- 218000 Da (sucrose density gradient centrifugation); Pseudomonas fluorescens [Hanson 1972]
- 220000 Da (gel filtration); Pseudomonas putida [Hernandez 1993]
- 220000 Da (gel-permeation chromatography, liver and epidermis enzyme); Cavia porcellus [Allen 1983b]
- 220000 Da (sucrose density gradient centrifugation); Bacillus subtilis [Hanson 1972, Magasanik 1971]
- 226000 Da (sucrose density gradient centrifugation); Rattus norvegicus [Hanson 1972]
- 243000 Da (sucrose density gradient centrifugation); Homo sapiens [Hanson 1972]
- 38100 Da (4 * 38100, SDS-PAGE); Chlamydomonas reinhardtii [Hellio 2004]
- 53000 Da (4 * 53000, calculation from sequence of amino acid); Streptomyces griseus [Wu 1992]
- 53559 Da (4 * 53559, calculation from sequence of amino acid); Pseudomonas putida [Schwede 1999a]
- 53700 Da (4 * 53700, calculation from sequence of amino acid); Pseudomonas putida [Hernandez 1993]
- 54000 Da (4 * 54000, sedimentation in the presence of 6 M guanidine hypochloride and mercaptoethanol); Comamonas testosteroni [Hanson 1972]
- 55000 Da (4 * 55000, SDS-PAGE); Pseudomonas sp. [Klee 1971]
- 55000 Da (4 * 55000, denaturing PAGE); Streptomyces griseus [Wu 1992]
- 55675 Da (4 * 55675, calculation from sequence of amino acid); Bacillus subtilis [Oda 1988]
- 71800 Da (x * 71800, SDS-PAGE); Rattus norvegicus [Ortiz 2004]

pH optimum:
- the activity optimum of histidase near pH 7 suggests that histidase is active predominantly in the lower, less acidic portion of the stratum corneum; Homo sapiens [Eckhart 2008]
- 7.4-8.2; Chlamydomonas reinhardtii [Hellio 2004]
- 8.2; Achromobacter liquidum [Shibatani 1975]
- 8.5; Rattus norvegicus [Brand 1976]
- 8.5-9.1 (maximal activity between); Bacillus subtilis [Magasanik 1971]
- 8.8-9; Rattus norvegicus [Okamura 1974, Shibatani 1975]
- 9; Pseudomonas sp. [Rechler 1971, Shibatani 1975]
- 9.2; Oncorhynchus mykiss [Allen 1983a]
- 9.3 (activity assay); Pseudomonas putida [Katona 2006]

pH range:
- 6.5-10 (inactive below pH 6.5, 75% of maximal activity at pH 10.0); Rattus norvegicus [Brand 1976]
- 7-10 (pH 7.0: 10% of maximal activity, pH 10: about 50% of maximal activity); Rattus norvegicus [Okamura 1974]
- 7.2-9.4 (half-maximal activity at pH 7.2 and at pH 9.4); Achromobacter liquidum [Shibatani 1975]
- 8.1-9.9 (50% of maximal activity at pH 8.1 and pH 9.9); Pseudomonas sp. [Rechler 1971]

Temperature optimum:
- 20-35 °C (maximal activity between); Pseudomonas putida [Hug 1974]
- 25 °C; Chlamydomonas reinhardtii [Hellio 2004]
- 25 °C (activity assay); Pseudomonas putida [Katona 2006]
- 50 °C; Achromobacter liquidum [Shibatani 1975]
- 60-65 °C (maximal activity between); Rattus norvegicus [Hug 1974]

Temperature range:
- -10-60 °C (-10°C: pH 9.2, assay mixture containing 21% dimethylsulfoxide remains liquid, activity is 5,8% of the activity at 30°C, 60°C: 20% of maximal activity); Pseudomonas putida [Hug 1974]

Thermal stability:
- 75 °C (15 min, stable for 30 min, without loss of activity); Achromobacter liquidum [Shibatani 1975]
- 80 °C (15 min, no loss of activity); Bacillus subtilis [Magasanik 1971]

Stability:
- rapid decrease of activity in presence of mercaptoethanol or cysteine, 56% of initial activity after 1 d, 20% of initial activity after 2 d. In presence of DTT, the enzyme remains stable for several days; Chlamydomonas reinhardtii [Hellio 2004]

Storage:
- -10°C, 50% loss of activity after 4 months; Pseudomonas sp. [Walters 1980]
- -20°C, 0.05 M potassium phosphate buffer, pH 7.0, no significant loss of activity for 2 years; Pseudomonas sp. [Shibatani 1975]
- 0-4°C, in a tube containing a few drops of chloroform; Pseudomonas sp. [Klee 1971]
- 0°C, 24 h, pH 3.0 or pH 12.0, complete loss of activity; Rattus norvegicus [Okamura 1974]
- 0°C, 24 h, pH 7.0-10.0, enzyme retains full activity; Rattus norvegicus [Okamura 1974]
- 0°C, complete loss of activity within 1 week; Rattus norvegicus [Okamura 1974]
- 2°C, 0.1 M potassium phosphate, pH 7.2, 0.1 mM MnCl2 saturated with chloroform, stable for 9 months without loss of activity; Pseudomonas sp. [Rechler 1971]
- 37°C, enzyme in solution: 50% loss of activity after 9.5 days, microencapsulated enzyme: 50% loss of activity after 15 days; Pseudomonas fluorescens [Khanna 1990]
- 4°C, enzyme in solution: 27% loss of activity after 21 days, and 60% loss of activity after 77 days, microencapsulated enzyme: 5% loss of activity after 21 days, and less than 50% loss of activity after 77 days; Pseudomonas fluorescens [Khanna 1990]
- 5°C, crystalline enzyme in 3.5 M ammonium sulfate, stable for 1 year; Achromobacter liquidum [Shibatani 1975]

Oxidation stability:
- in the absence of L-cysteine enzyme is completely stable in an atmosphere of N2 and O2; Pseudomonas sp. [Klee 1974]
- inactivation of the enzyme by L-cysteine requires presence of O2; Pseudomonas sp. [Klee 1974]

Crystal structure:
- construction of enzyme structure with a closed active site by modifying the HAL structure including the L-cysteine inhibitor by replacement of the 39-80 loop containing the catalytically essential Tyr53, in every subunit of the homotetrameric enzyme. The most plausible reaction pathway involves the N-3,5-dihydro-5-methylidene-4H-imidazol-4-one intermediate structure in which the L-histidine substrate is covalently bound to the N-3,5-dihydro-5-methylidene-4H-imidazol-4-one prosthetic group of the apoenzyme via the amino group. Zn-complex formation plays a role in the reactivity and substrate specificity; Pseudomonas putida [Seff 2011]
- crystal structure of C273A/D145A, C273A/F329A and C273A/F329G double mutants at 2.25 A, 2.0 A and 1.9 A resolution, respectively; Pseudomonas putida [Baedeker 2002]
- crystal structure of native histidase inactivated with L-cystein at 1.0 A and Y280F mutant histidase at 1.7 A; Pseudomonas putida [Baedeker 2002]
- structure solved to 1.8 A resolution; Pseudomonas putida [Asano 2004]
- wild-type and mutant; Pseudomonas putida [Schwede 1999a]

Cloning:
- expression in Escherichia coli; Pseudomonas putida, Rattus norvegicus [Consevage 1985, Hernandez 1993, Sano 1997, Rother 2001, Merkel 2000, Galpin 1999, Baedeker 2002, Reilly 2010]
- expression in Escherichia coli as a His-tagged fusion protein; Rattus norvegicus [Ortiz 2004]
- into the pT7-7 vector for expression in Escherichia coli BL21DE3 cells; Pseudomonas putida [Katona 2006]

Purification:
- native and recombinant enzyme; Rattus norvegicus [Ortiz 2004]
- partial; Rattus norvegicus [Brand L.M.; Harper 1976]
- recombinant histidase; Pseudomonas putida [Rother 2001, Merkel 2000, Galpin 1999, Baedeker 2002]

Renaturation:
- crystalline enzyme is prepared with 24% recovery of activity; Achromobacter liquidum [Shibatani 1975]

Application:
- analysis (a potentiometric sensor is made by immobilizing histidine ammonia-lyase on an ammonia gas-sensing electrode); Pseudomonas sp. [Walters 1980]
- synthesis (enzyme can be successfully microcapsulated within cellulose nitrate artificial cells); Pseudomonas fluorescens [Khanna 1990]

Names used:
- HAL; Pseudomonas putida, Homo sapiens, Rattus norvegicus, Xenopus tropicalis, Xenopus laevis [Rother 2001, Merkel 2000, Galpin 1999, Donnelly 2001, Ascencio 2000, Baedeker 2002, Katona 2006, Welsh 2008, Yamaguchi 2017, Luu 2017]
- HAL1; Xenopus laevis, Xenopus tropicalis [Luu 2013]
- Hal2; Xenopus tropicalis, Xenopus laevis [Luu 2013]
- histidase; Homo sapiens, Xenopus tropicalis, Xenopus laevis [Kawai 2005, Welsh 2008, Eckhart 2008, Luu 2017]
- histidinase-2; Xenopus tropicalis, Xenopus laevis [Luu 2017]
- histidine ammonia lyase; Homo sapiens [Eckhart 2008]
- histidine ammonia-lyase; Pseudomonas putida, Homo sapiens [Katona 2006, Welsh 2008]
- histidine ammonia-lyase 2; Xenopus tropicalis, Xenopus laevis [Luu 2017]

Organism:
- patients with histidinemia. Identification of four missense mutations within the histidase gene: R322P, P259L, R206T and R208L; Homo sapiens [Kawai 2005]

References:
[Consevage 1985] Consevage, M.W.; Porter, R.D.; Phillips, A.T. Cloning and expression in Escherichia coli of histidine utilization genes from Pseudomonas putida (1985), J. Bacteriol., 162, 138-146.
[Hanson 1972] Hanson, K.R.; Havir, E.A. The enzymic elimination of ammonia (1972), The Enzymes, 3rd Ed. (Boyer, P. D. , ed. ), 7, 75-166.
[Mehler 1953] Mehler, A.H.; Tabor, H. Deamination of histidine to form urocanic acid in liver (1953), J. Biol. Chem., 201, 775-784.
[Klee 1972] Klee, C.B. Metal activation of histidine ammonia-lyase. Metal ion-sulfhydryl group relationship (1972), J. Biol. Chem., 247, 1398-1406.
[Klee 1971] Klee, C.B. Histidine ammonia-lyase (Pseudomonas) (1971), Methods Enzymol., 17B, 69-73.
[Rechler 1971] Rechler, M.M.; Tabor, H. Histidine ammonia-lyase (Pseudomonas) (1971), Methods Enzymol., 17B, 63-69.
[Magasanik 1971] Magasanik, B.; Kaminskas, E.; Kimhi, Y. Histidase (histidine ammonia-lyase) (Bacillus subtilis) (1971), Methods Enzymol., 17B, 47-50.
[Hassall 1971] Hassall, H. Use of L-histidine ammonia-lyase for the determination of L-histidine (1971), Methods Enzymol., 17B, 895-897.
[La Du 1971] La Du, B.N. L-Histidine ammonia-lyase (human stratum corneum) (1971), Methods Enzymol., 17B, 891-894.
[Morris 1972] Morris, M.L.; Lee, S.C.; Harper, A.E. Influence of differential induction of histidine catabolic enzymes on histidine degradation in vivo (1972), J. Biol. Chem., 247, 5793-5804.
[Hug 1974] Hug, D.H.; Hunter, J.K. Effect of temperature on histidine ammonia-lyase from a psychrophile, Pseudomonas putida (1974), J. Bacteriol., 119, 92-97.
[Okamura 1974] Okamura, H.; Nishida, T.; Nakagawa, H. L-histidine ammonia-lyase in rat liver. I. Purification and general characteristics (1974), J. Biochem., 75, 139-152.
[Klee 1974] Klee, C.B. Stereospecific irreversible inhibition of histidine ammonia-lyase by L-cysteine (1974), Biochemistry, 13, 4501-4507.
[Klee 1975] Klee, C.B.; Kirk, K.L.; Cohen, L.A.; McPhie, P. Histidine ammonia-lyase. The use of 4-fluorohistidine in identification of the rate-determining step (1975), J. Biol. Chem., 250, 5033-5040.
[Shibatani 1975] Shibatani, T.; Kakimoto, T.; Chibata, I. Crystalline L-histidine ammonia-lyase of Achromobacter liquidum. Crystallization and enzymic properties (1975), Eur. J. Biochem., 55, 263-269.
[Brand 1976] Brand, L.M.; Harper, A.E. Histidine ammonia-lyase from rat liver. Purification, properties, and inhibition by substrate analogues (1976), Biochemistry, 15, 1814-1821.
[Brand L.M.; Harper 1976] Brand L.M.; Harper, A.E. DL-alpha-Hydrazinoimidazolylpropionic acid: an irreversible inhibitor of hepatic histidine ammonia-lyase in vivo (1976), Arch. Biochem. Biophys., 177, 123-132.
[Kamel 1978] Kamel, M.Y.; Maksoud, S.A. Co-factor requirements and factors affecting L-histidine ammonia-lyase activity in Vicia faba (1978), Z. Pflanzenphysiol., 88, 255-262.
[Walters 1980] Walters, R.R.; Johnson, P.A.; Buck, R.P. Histidine ammonia-lyase enzyme electrode for determination of L-histidine (1980), Anal. Chem., 52, 1684-1690.
[Allen 1983a] Allen, R.L.; Clark, N.J.; Phipps, D.A. Histidine ammonia-lyase from kidney of rainbow trout (Salmo gairdnerii Richardson) (1983), Biochem. Soc. Trans., 11, 350.
[Allen 1983b] Allen, R.L.; Hopewell, R.; Prottey, C. Histidine ammonia-lyase in guinea-pig liver and epidermis (1983), Biochem. Soc. Trans., 11, 349-350.
[Fuchs 1985] Fuchs, R.L.; Kane, J.F. In vivo synthesis of histidine by a cloned histidine ammonia-lyase in Escherichia coli (1985), J. Bacteriol., 162, 98-101.
[Oda 1988] Oda, M.; Sugishita, A.; Furukawa, K. Cloning and nucleotide sequences of histidase and regulatory genes in the Bacillus subtilis hut operon and positive regulation of the operon (1988), J. Bacteriol., 170, 3199-3205.
[Khanna 1990] Khanna, R.; Chang, T.M.S. Characterization of L-histidine ammonia-lyase immobilized by microencapsulation in artificial cells: preparation, kinetics, stability, and in vitro depletion of histidine (1990), Int. J. Artif. Organs, 13, 189-195.
[Wu 1992] Wu, P.C.; Kroening, T.A.; White, P.J.; Kendrick, K.E. Histidine ammonia-lyase from Streptomyces griseus (1992), Gene, 115, 19-25.
[Hernandez 1993] Hernandez, D.; Phillips, A.T. Purification and Characterization of Pseudomonas putida histidine ammonia-lyase expressed in Escherichia coli (1993), Protein Expr. Purif., 4, 473-478.
[White 1993] White, P.J.; Kendrick, K.E. Inactivation of histidine ammonia-lyase from Streptomyces griseus by dicarbonyl reagents (1993), Biochim. Biophys. Acta, 1163, 273-279.
[Hernandez 1994a] Hernandez, D.; Phillips, A.T.; Zon, J. 1-amino-2-imidazol-4 -ylethylphosphonic acid is a potent reversible inhibitor of Pseudomonas putida histidine ammonia-lyase (1994), Biochem. Mol. Biol. Int., 32, 189-194.
[Sano 1997] Sano, H.; Tada, T.; Moriyama, A.; Ogawa, H.; Asai, K.; Kawai, Y.; Hodgson, M.E.; Kato, T.; Wada, Y.; Suchi, M. Isolation of a rat histidase cDNA sequence and expression in Escherichia coli--evidence of extrahepatic/epidermal distribution (1997), Eur. J. Biochem., 250, 212-221.
[Schwede 1999a] Schwede, T.F.; Baedeker, M.; Langer, M.; Retey, J.; Schulz, G.E. Homogenization and crystallization of histidine ammonia-lyase by exchange of a surface cysteine residue (1999), Protein Eng., 12, 151-153.
[Schwede 1999b] Schwede, T.F.; Retey, J.; Schulz, G.E. Crystal structure of histidine ammonia-lyase revealing a novel polypeptide modification as the catalytic electrophile (1999), Biochemistry, 38, 5355-5361.
[Rother 2001] Rother, D.; Poppe, L.; Viergutz, S.; Langer, B.; Retey, J. Characterization of the active site of histidine ammonia-lyase from Pseudomonas putida (2001), Eur. J. Biochem., 268, 6011-6019.
[Merkel 2000] Merkel, D.; Retey, J. Further insight into the mechanism of the irreversible inhibition of histidine ammonia-lyase by L-cysteine and dioxygen (2000), Helv. Chim. Acta, 83, 1151-1160.
[Galpin 1999] Galpin, J.D.; Ellis, B.E.; Tanner, M.E. The Inactivation of Histidine Ammonia-Lyase by L-Cysteine and Oxygen: Modification of the Electrophilic Center (1999), J. Am. Chem. Soc., 121, 10840-10841.
[Donnelly 2001] Donnelly, M.; Fedeles, F.; Wirstam, M.; Siegbahn, P.E.; Zimmer, M. Computational analysis of the autocatalytic posttranslational cyclization observed in histidine ammonia-lyase. A comparison with green fluorescent protein (2001), J. Am. Chem. Soc., 123, 4679-4686.
[Ascencio 2000] Ascencio, C.; Tovar, A.R.; Medina-Campos, O.N.; Pedraza-Chaverri, J.; Torres, N. Hepatic histidase and muscle branched chain aminotransferase gene expression in experimental nephrosis (2000), Life Sci., 67, 2775-2784.
[Baedeker 2002] Baedeker, M.; Schulz, G.E. Autocatalytic peptide cyclization during chain folding of histidine ammonia-lyase (2002), Structure, 10, 61-67.
[Asano 2004] Asano, Y.; Kato, Y.; Levy, C.; Baker, P.; Rice, D. Structure and Function of Amino Acid Ammonia-lyases (2004), Biocatal. Biotransform., 22, 131-138.
[Kawai 2005] Kawai, Y.; Moriyama, A.; Asai, K.; Coleman-Campbell, C.M.; Sumi, S.; Morishita, H.; Suchi, M. Molecular characterization of histidinemia: identification of four missense mutations in the histidase gene (2005), Hum. Genet., 116, 340-346.
[Hellio 2004] Hellio, C.; Veron, B.; Le Gal, Y. Amino acid utilization by Chlamydomonas reinhardtii: Specific study of histidine (2004), Plant Physiol. Biochem., 42, 257-264.
[Ortiz 2004] Ortiz, V.; Torres, N.; Tovar, A.R. Production of recombinant rat hepatic histidase (2004), Rev. Invest. Clin., 56, 43-50.
[Katona 2006] Katona, A.; Tosa, M.I.; Paizs, C.; Retey, J. Inhibition of histidine ammonia lyase by heteroaryl-alanines and acrylates (2006), Chem. Biodivers., 3, 502-508.
[Welsh 2008] Welsh, M.M.; Karagas, M.R.; Applebaum, K.M.; Spencer, S.K.; Perry, A.E.; Nelson, H.H. A role for ultraviolet radiation immunosuppression in non-melanoma skin cancer as evidenced by gene-environment interactions (2008), Carcinogenesis, 29, 1950-1954.
[Eckhart 2008] Eckhart, L.; Schmidt, M.; Mildner, M.; Mlitz, V.; Abtin, A.; Ballaun, C.; Fischer, H.; Mrass, P.; Tschachler, E. Histidase expression in human epidermal keratinocytes: regulation by differentiation status and all-trans retinoic acid (2008), J. Dermatol. Sci., 50, 209-215.
[Seff 2011] Seff, A.L.; Pilbak, S.; Silaghi-Dumitrescu, I.; Poppe, L. Computational investigation of the histidine ammonia-lyase reaction: a modified loop conformation and the role of the zinc(II) ion (2011), J. Mol. Model., 17, 1551-1563.
[Reilly 2010] Reilly, J.T.; Troester, K.A.; Tyner, T.T.; Vitale, D.A.; Risher, T.R. Inhibition of histidine ammonia lyase by 8-methoxypsoralen and psoralen-oxidized photoproducts (2010), Photochem. Photobiol., 86, 1272-1277.
[Luu 2013] Luu, N.; Wen, L.; Fu, L.; Fujimoto, K.; Shi, Y.B.; Sun, G. Differential regulation of two histidine ammonia-lyase genes during Xenopus development implicates distinct functions during thyroid hormone-induced formation of adult stem cells (2013), Cell Biosci., 3, 43.
[Sanchez-Murcia 2016] Sanchez-Murcia, P.A.; Bueren-Calabuig, J.A.; Camacho-Artacho, M.; Cortes-Cabrera, A.; Gago, F. Stepwise simulation of 3,5-dihydro-5-methylidene-4H-imidazol-4-one (MIO) biogenesis in histidine ammonia-lyase (2016), Biochemistry, 55, 5854-5864 .
[Yamaguchi 2017] Yamaguchi, K.; Zhu, C.; Ohsugi, T.; Yamaguchi, Y.; Ikenoue, T.; Furukawa, Y. Bidirectional reporter assay using HAL promoter and TOPFLASH improves specificity in high-throughput screening of Wnt inhibitors (2017), Biotechnol. Bioeng., 114, 2868-2882 .
[Luu 2017] Luu, N.; Fu, L.; Fujimoto, K.; Shi, Y.B. Direct regulation of histidine ammonia-lyase 2 gene by thyroid hormone in the developing adult intestinal stem cells (2017), Endocrinology, 158, 1022-1033 .